Causal activity model. Organism: Danio rerio.

1. activity of hdac6 [mutant phenotype: PMID 34268305]
   is causally upstream of or within regulation of tubulin deacetylation [mutant phenotype: PMID 34268305]
2. activity of hdac10 [genetic interaction: PMID 34268305]
   is causally upstream of or within regulation of tubulin deacetylation [genetic interaction: PMID 34268305]
3. activity of sirt2 [genetic interaction: PMID 34268305]
   is causally upstream of or within regulation of tubulin deacetylation [genetic interaction: PMID 34268305]
4. activity of hdac6 [genetic interaction: PMID 34268305]
   is causally upstream of or within swimming behavior [genetic interaction: PMID 34268305]
5. activity of hdac10 [genetic interaction: PMID 34268305]
   is causally upstream of or within swimming behavior [genetic interaction: PMID 34268305]
6. activity of sirt2 [genetic interaction: PMID 34268305]
   is causally upstream of or within swimming behavior [genetic interaction: PMID 34268305]
Other statements:
- hdac10
- hdac6
- molecular_function
- regulation of tubulin deacetylation
- sirt2

Gene products: hdac10, hdac6, sirt2

Model: Regulation of tubulin deacetylation enabled by hdac6, hdac10, sirt2 Drer